(3S)-5-{[amino(iminio)methyl]amino}-3-ammoniopentanoate (cpd35950) in ModelSEED biochemistry

formula C6H15N4O2, charge 1, mass 175.21; SMILES NC(=[NH2+])NCC[C@H]([NH3+])CC(=O)[O-]; InChIKey XGSVDFYDYLLWRN-BYPYZUCNSA-O

Synonyms: (3S)-beta-arginine; L-beta-arginine

MetaCyc CPD-17171

Formed in:
- L-Arginine <=> (3S)-5-{[amino(iminio)methyl]amino}-3-ammoniopentanoate (rxn46285, EC 5.4.3.-)
Consumed in:
- ATP + cytosinine + (3S)-5-{[amino(iminio)methyl]amino}-3-ammoniopentanoate <=> ADP + Phosphate + H+ + demethylblasticidin S (rxn42674)